# alpha-Smegma-mycolic acid
KEGG compound C13842

Properties
Formula: C77H150O3
Exact mass: 1123.1585
Mol weight: 1124.01

Classification
Lipids > FA  Fatty acyls > FA01 Fatty Acids and Conjugates > FA0116 Mycolic acids

Cross-references
PubChem: 854087
LIPIDMAPS: LMFA01160003
NIKKAJI: J2.786.590I
